Tetrachlorodibenzodioxin (part 7 of 41)
Mus musculus, Comparative Toxicogenomics Database, MeSH D013749

- 3'-methoxy-4'-nitroflavone inhibits the reaction [AHR protein promotes the reaction [Tetrachlorodibenzodioxin results in increased expression of CYP1A1 protein]] (PMID 15183014)
- 3'-methoxy-4'-nitroflavone inhibits the reaction [AHR protein promotes the reaction [Tetrachlorodibenzodioxin results in increased expression of CYP1B1 protein]] (PMID 15183014)
- 3'-methoxy-4'-nitroflavone inhibits the reaction [Tetrachlorodibenzodioxin binds to and results in increased activity of AHR protein] (PMID 11353134, 12644593)
- 3'-methoxy-4'-nitroflavone inhibits the reaction [Tetrachlorodibenzodioxin results in increased activity of AHR protein] (PMID 20634293, 32553695)
- 3'-methoxy-4'-nitroflavone inhibits the reaction [Tetrachlorodibenzodioxin results in increased activity of [AHR protein binds to ARNT protein]] (PMID 12644593)
- 3'-methoxy-4'-nitroflavone inhibits the reaction [Tetrachlorodibenzodioxin results in increased expression of AHR mRNA] (PMID 21493753)
- 4-(4-fluorophenyl)-2-(4-hydroxyphenyl)-5-(4-pyridyl)imidazole inhibits the reaction [Tetrachlorodibenzodioxin results in increased activity of AHR protein] (PMID 12213569)
- 6,2',4'-trimethoxyflavone inhibits the reaction [Tetrachlorodibenzodioxin results in increased activity of AHR protein] (PMID 20634293)
- 6,2',4'-trimethoxyflavone inhibits the reaction [Tetrachlorodibenzodioxin results in increased expression of AHR mRNA] (PMID 21493753)
- 6-chrysenamine inhibits the reaction [Tetrachlorodibenzodioxin binds to AHR protein] (PMID 3005314)
- 6-methyl-1,3,8-trichlorodibenzofuran inhibits the reaction [Tetrachlorodibenzodioxin results in increased localization of and results in increased activity of AHR protein] (PMID 1329656)
- acetylleucyl-leucyl-norleucinal inhibits the reaction [Tetrachlorodibenzodioxin results in increased activity of AHR protein] (PMID 15364539)
- actein inhibits the reaction [Tetrachlorodibenzodioxin results in increased expression of AHR protein] (PMID 28836330)
- AHR affects the reaction [Tetrachlorodibenzodioxin results in increased expression of CDKN1A mRNA] (PMID 21995607)
- AHR affects the reaction [Tetrachlorodibenzodioxin results in increased expression of CDKN1B mRNA] (PMID 21995607)
- AHR affects the reaction [Tetrachlorodibenzodioxin results in increased expression of CYP1B1 mRNA] (PMID 9377560)
- AHR affects the reaction [Tetrachlorodibenzodioxin results in increased expression of CYP2S1 mRNA] (PMID 21995607)
- AHR affects the reaction [Tetrachlorodibenzodioxin results in increased expression of KLF9 mRNA] (PMID 21995607)
- AHR affects the reaction [Tetrachlorodibenzodioxin results in increased expression of MPP2 mRNA] (PMID 21995607)
- AHR affects the reaction [Tetrachlorodibenzodioxin results in increased expression of NFE2L2 mRNA] (PMID 21995607)
- AHR affects the reaction [Tetrachlorodibenzodioxin results in increased expression of TIPARP mRNA] (PMID 21995607)
- AHR affects the reaction [Tetrachlorodibenzodioxin results in increased expression of TNFAIP2 mRNA] (PMID 21995607)
- AHR affects the susceptibility to Tetrachlorodibenzodioxin (PMID 9443932)
- AHR gene alternative form affects the reaction [Tetrachlorodibenzodioxin results in decreased secretion of IGHM protein] (PMID 30339366)
- AHR gene alternative form affects the reaction [Tetrachlorodibenzodioxin results in increased expression of CYP1A1 mRNA] (PMID 30339366)
- AHR gene alternative form affects the reaction [Tetrachlorodibenzodioxin results in increased expression of SERPINB2 mRNA] (PMID 30339366)
- AHR gene alternative form affects the reaction [Tetrachlorodibenzodioxin results in increased expression of SERPINB2 protein] (PMID 30339366)
- AHR gene mutant form affects the reaction [Tetrachlorodibenzodioxin results in decreased expression of APCS mRNA] (PMID 22978700)
- AHR gene mutant form affects the susceptibility to Tetrachlorodibenzodioxin (PMID 24718703)
- [AHR gene mutant form affects the susceptibility to Tetrachlorodibenzodioxin] which results in decreased secretion of Chenodeoxycholic Acid (PMID 29452137)
- [AHR gene mutant form affects the susceptibility to Tetrachlorodibenzodioxin] which results in decreased secretion of muricholic acid (PMID 29452137)
- [AHR gene mutant form affects the susceptibility to Tetrachlorodibenzodioxin] which results in increased expression of FGF15 mRNA (PMID 29452137)
- [AHR gene mutant form affects the susceptibility to Tetrachlorodibenzodioxin] which results in increased expression of KLB mRNA (PMID 29452137)
- [AHR gene mutant form affects the susceptibility to Tetrachlorodibenzodioxin] which results in increased expression of NR0B2 mRNA (PMID 29452137)
- AHR gene mutant form inhibits the reaction [Tetrachlorodibenzodioxin affects the localization of RELB protein] (PMID 23999131)
- AHR gene mutant form inhibits the reaction [Tetrachlorodibenzodioxin affects the secretion of tauromuricholic acid] (PMID 29452137)
- AHR gene mutant form inhibits the reaction [Tetrachlorodibenzodioxin results in decreased expression of BAAT mRNA] (PMID 29452137)
- AHR gene mutant form inhibits the reaction [Tetrachlorodibenzodioxin results in decreased expression of CES3 mRNA] (PMID 16984957)
- AHR gene mutant form inhibits the reaction [Tetrachlorodibenzodioxin results in decreased expression of CYP27A1 mRNA] (PMID 29452137)
- AHR gene mutant form inhibits the reaction [Tetrachlorodibenzodioxin results in decreased expression of CYP2D9 mRNA] (PMID 22978700)
- AHR gene mutant form inhibits the reaction [Tetrachlorodibenzodioxin results in decreased expression of CYP3A11 mRNA] (PMID 22978700)
- AHR gene mutant form inhibits the reaction [Tetrachlorodibenzodioxin results in decreased expression of CYP3A13 mRNA] (PMID 16984957)
- AHR gene mutant form inhibits the reaction [Tetrachlorodibenzodioxin results in decreased expression of CYP7B1 mRNA] (PMID 29452137)
- AHR gene mutant form inhibits the reaction [Tetrachlorodibenzodioxin results in decreased expression of CYP8B1 mRNA] (PMID 29452137)
- AHR gene mutant form inhibits the reaction [Tetrachlorodibenzodioxin results in decreased expression of DAO mRNA] (PMID 16984957)
- AHR gene mutant form inhibits the reaction [Tetrachlorodibenzodioxin results in decreased expression of FGFR4 mRNA] (PMID 29452137)
- AHR gene mutant form inhibits the reaction [Tetrachlorodibenzodioxin results in decreased expression of GHR mRNA] (PMID 22978700)
- AHR gene mutant form inhibits the reaction [Tetrachlorodibenzodioxin results in decreased expression of HNF4A mRNA] (PMID 29452137)
- AHR gene mutant form inhibits the reaction [Tetrachlorodibenzodioxin results in decreased expression of JAK2 mRNA] (PMID 22978700)
- AHR gene mutant form inhibits the reaction [Tetrachlorodibenzodioxin results in decreased expression of MUP2 mRNA] (PMID 22978700)
- AHR gene mutant form inhibits the reaction [Tetrachlorodibenzodioxin results in decreased expression of NR1H4 mRNA] (PMID 29452137)
- AHR gene mutant form inhibits the reaction [Tetrachlorodibenzodioxin results in decreased expression of NR5A2 mRNA] (PMID 29452137)
- AHR gene mutant form inhibits the reaction [Tetrachlorodibenzodioxin results in decreased expression of NTF3 mRNA] (PMID 16984957)
- AHR gene mutant form inhibits the reaction [Tetrachlorodibenzodioxin results in decreased expression of SERPINA7 mRNA] (PMID 16984957)
- AHR gene mutant form inhibits the reaction [Tetrachlorodibenzodioxin results in decreased expression of SLC27A5 mRNA] (PMID 29452137)
- AHR gene mutant form inhibits the reaction [Tetrachlorodibenzodioxin results in decreased expression of SLC51B mRNA] (PMID 29452137)
- AHR gene mutant form inhibits the reaction [Tetrachlorodibenzodioxin results in decreased expression of SLC6A6 mRNA] (PMID 16984957)
- AHR gene mutant form inhibits the reaction [Tetrachlorodibenzodioxin results in decreased expression of SLCO1A1 mRNA] (PMID 29452137)
- AHR gene mutant form inhibits the reaction [Tetrachlorodibenzodioxin results in decreased expression of SLCO1B2 mRNA] (PMID 29452137)
- AHR gene mutant form inhibits the reaction [Tetrachlorodibenzodioxin results in decreased expression of SRD5A1 mRNA] (PMID 16984957)
- AHR gene mutant form inhibits the reaction [Tetrachlorodibenzodioxin results in decreased secretion of Cholic Acid] (PMID 29452137)
- AHR gene mutant form inhibits the reaction [Tetrachlorodibenzodioxin results in decreased secretion of Deoxycholic Acid] (PMID 29452137)
- AHR gene mutant form inhibits the reaction [Tetrachlorodibenzodioxin results in decreased secretion of Lithocholic Acid] (PMID 29452137)
- AHR gene mutant form inhibits the reaction [Tetrachlorodibenzodioxin results in decreased secretion of muricholic acid] (PMID 29452137)
- AHR gene mutant form inhibits the reaction [Tetrachlorodibenzodioxin results in decreased secretion of Taurocholic Acid] (PMID 29452137)
- AHR gene mutant form inhibits the reaction [Tetrachlorodibenzodioxin results in decreased secretion of Taurodeoxycholic Acid] (PMID 29452137)
- AHR gene mutant form inhibits the reaction [Tetrachlorodibenzodioxin results in decreased secretion of Ursodeoxycholic Acid] (PMID 29452137)
- AHR gene mutant form inhibits the reaction [Tetrachlorodibenzodioxin results in increased expression of CD80 mRNA] (PMID 23999131)
- AHR gene mutant form inhibits the reaction [Tetrachlorodibenzodioxin results in increased expression of CD86 mRNA] (PMID 23999131)
- AHR gene mutant form inhibits the reaction [Tetrachlorodibenzodioxin results in increased expression of CYP1A1 mRNA] (PMID 20637255, 21616089, 22978700)
- AHR gene mutant form inhibits the reaction [Tetrachlorodibenzodioxin results in increased expression of CYP1A1 protein] (PMID 20637255)
- AHR gene mutant form inhibits the reaction [Tetrachlorodibenzodioxin results in increased expression of CYP1B1 mRNA] (PMID 16984957)
- AHR gene mutant form inhibits the reaction [Tetrachlorodibenzodioxin results in increased expression of FGF21 mRNA] (PMID 24769090)
- AHR gene mutant form inhibits the reaction [Tetrachlorodibenzodioxin results in increased expression of FGF21 protein] (PMID 24769090)
- AHR gene mutant form inhibits the reaction [Tetrachlorodibenzodioxin results in increased expression of NR0B2 mRNA] (PMID 29452137)
- AHR gene mutant form inhibits the reaction [Tetrachlorodibenzodioxin results in increased expression of NR1I3 mRNA] (PMID 25949234)
- AHR gene mutant form inhibits the reaction [Tetrachlorodibenzodioxin results in increased expression of POR mRNA] (PMID 22978700)
- AHR gene mutant form inhibits the reaction [Tetrachlorodibenzodioxin results in increased expression of RELB mRNA] (PMID 23999131)
- AHR gene mutant form inhibits the reaction [Tetrachlorodibenzodioxin results in increased expression of SLC29A1 mRNA] (PMID 29452137)
- AHR gene mutant form results in decreased susceptibility to Tetrachlorodibenzodioxin (PMID 24035824)
- [AHR gene mutant form results in decreased susceptibility to Tetrachlorodibenzodioxin] which results in decreased expression of VEGFB mRNA (PMID 24035824)
- [AHR gene mutant form results in decreased susceptibility to Tetrachlorodibenzodioxin] which results in increased expression of COL10A1 mRNA (PMID 24035824)
- [AHR gene mutant form results in decreased susceptibility to Tetrachlorodibenzodioxin] which results in increased expression of COL2A1 mRNA (PMID 24035824)
- [AHR gene mutant form results in decreased susceptibility to Tetrachlorodibenzodioxin] which results in increased expression of TFIP11 mRNA (PMID 24035824)
- AHR mutant form inhibits the reaction [[Tetrachlorodibenzodioxin analog co-treated with FGF2 protein] results in increased expression of DSG1A mRNA] (PMID 23212921)
- AHR promotes the reaction [[Tetrachlorodibenzodioxin co-treated with Lipopolysaccharides] results in increased expression of and results in increased secretion of CCL20 protein] (PMID 26259605)
- AHR promotes the reaction [[Tetrachlorodibenzodioxin co-treated with Lipopolysaccharides] results in increased expression of CCL20 mRNA] (PMID 26259605)
- AHR protein affects the reaction [[Poly I-C co-treated with Tetrachlorodibenzodioxin] results in increased expression of IL22 mRNA] (PMID 35295139)
- AHR protein affects the reaction [Tetrachlorodibenzodioxin affects the folding of CYP1A1 gene] (PMID 2573837)
- AHR protein affects the reaction [[Tetrachlorodibenzodioxin co-treated with Lipopolysaccharides] results in increased expression of CYP1A1 mRNA] (PMID 29689377)
- AHR protein affects the reaction [[Tetrachlorodibenzodioxin co-treated with Lipopolysaccharides] results in increased expression of IL22 mRNA] (PMID 29689377)
- AHR protein affects the reaction [[Tetrachlorodibenzodioxin co-treated with Lipopolysaccharides] results in increased expression of PTGS2 mRNA] (PMID 29689377)
- AHR protein affects the reaction [Tetrachlorodibenzodioxin promotes the reaction [Lipopolysaccharides results in increased expression of IL22 mRNA]] (PMID 35295139)
- AHR protein affects the reaction [Tetrachlorodibenzodioxin promotes the reaction [Lipopolysaccharides results in increased secretion of IL22 protein]] (PMID 35295139)
- AHR protein affects the reaction [Tetrachlorodibenzodioxin promotes the reaction [Peptidoglycan results in increased expression of IL22 mRNA]] (PMID 35295139)
- AHR protein affects the reaction [Tetrachlorodibenzodioxin promotes the reaction [TL8-506 results in increased expression of IL22 mRNA]] (PMID 35295139)
- AHR protein affects the reaction [Tetrachlorodibenzodioxin results in decreased abundance of androstane-3,17-diol dipropionate] (PMID 12151645)
- AHR protein affects the reaction [Tetrachlorodibenzodioxin results in decreased expression of APOA5 mRNA] (PMID 16891777)
- AHR protein affects the reaction [Tetrachlorodibenzodioxin results in decreased expression of BGLAP mRNA] (PMID 19264158)
- AHR protein affects the reaction [Tetrachlorodibenzodioxin results in decreased expression of CABYR mRNA] (PMID 16891777)
- AHR protein affects the reaction [Tetrachlorodibenzodioxin results in decreased expression of CDC20 mRNA] (PMID 16891777)
- AHR protein affects the reaction [Tetrachlorodibenzodioxin results in decreased expression of CES3A mRNA] (PMID 22429928)
- AHR protein affects the reaction [Tetrachlorodibenzodioxin results in decreased expression of CNMD mRNA] (PMID 16891777)
- AHR protein affects the reaction [Tetrachlorodibenzodioxin results in decreased expression of CSAD mRNA] (PMID 16891777)
- AHR protein affects the reaction [Tetrachlorodibenzodioxin results in decreased expression of CYP4A14 mRNA] (PMID 16891777)
- AHR protein affects the reaction [Tetrachlorodibenzodioxin results in decreased expression of DBP mRNA] (PMID 16891777)
- AHR protein affects the reaction [Tetrachlorodibenzodioxin results in decreased expression of ENPEP mRNA] (PMID 16214954)
- AHR protein affects the reaction [Tetrachlorodibenzodioxin results in decreased expression of ERBIN mRNA] (PMID 16891777)
- AHR protein affects the reaction [Tetrachlorodibenzodioxin results in decreased expression of FOS protein] (PMID 26318284)
- AHR protein affects the reaction [Tetrachlorodibenzodioxin results in decreased expression of GSTT1 mRNA] (PMID 22496397)
- AHR protein affects the reaction [Tetrachlorodibenzodioxin results in decreased expression of HAMP2 mRNA] (PMID 16891777)
- AHR protein affects the reaction [Tetrachlorodibenzodioxin results in decreased expression of HBP1 mRNA] (PMID 16214954)
- AHR protein affects the reaction [Tetrachlorodibenzodioxin results in decreased expression of INSR mRNA] (PMID 20181658)
- AHR protein affects the reaction [Tetrachlorodibenzodioxin results in decreased expression of IRS1 mRNA] (PMID 20181658)
- AHR protein affects the reaction [Tetrachlorodibenzodioxin results in decreased expression of ITGAX protein] (PMID 20350561, 21097750)
- AHR protein affects the reaction [Tetrachlorodibenzodioxin results in decreased expression of KLF10 mRNA] (PMID 16891777)
- AHR protein affects the reaction [Tetrachlorodibenzodioxin results in decreased expression of KLK1B4 mRNA] (PMID 16891777)
- AHR protein affects the reaction [Tetrachlorodibenzodioxin results in decreased expression of MEG3 mRNA] (PMID 16891777)
- AHR protein affects the reaction [Tetrachlorodibenzodioxin results in decreased expression of NFYB mRNA] (PMID 16214954)
- AHR protein affects the reaction [Tetrachlorodibenzodioxin results in decreased expression of NUP188 mRNA] (PMID 16891777)
- AHR protein affects the reaction [Tetrachlorodibenzodioxin results in decreased expression of PAPSS2 mRNA] (PMID 22496397)
- AHR protein affects the reaction [Tetrachlorodibenzodioxin results in decreased expression of RGS5 mRNA] (PMID 16891777)
- AHR protein affects the reaction [Tetrachlorodibenzodioxin results in decreased expression of RNGTT mRNA] (PMID 16214954)
- AHR protein affects the reaction [Tetrachlorodibenzodioxin results in decreased expression of RUNX2 mRNA] (PMID 19264158)
- AHR protein affects the reaction [Tetrachlorodibenzodioxin results in decreased expression of SHROOM2 mRNA] (PMID 16214954)
- AHR protein affects the reaction [Tetrachlorodibenzodioxin results in decreased expression of SLC13A2 mRNA] (PMID 16891777)
- AHR protein affects the reaction [Tetrachlorodibenzodioxin results in decreased expression of SLC2A4 mRNA] (PMID 20181658)
- AHR protein affects the reaction [Tetrachlorodibenzodioxin results in decreased expression of UFM1 mRNA] (PMID 16891777)
- AHR protein affects the reaction [Tetrachlorodibenzodioxin results in decreased expression of UGT2A3 mRNA] (PMID 22496397)
- AHR protein affects the reaction [Tetrachlorodibenzodioxin results in decreased expression of UPK3B mRNA] (PMID 16891777)
- AHR protein affects the reaction [Tetrachlorodibenzodioxin results in decreased expression of VAMP1 mRNA] (PMID 16891777)
- AHR protein affects the reaction [Tetrachlorodibenzodioxin results in decreased expression of WIPI1 mRNA] (PMID 16891777)
- AHR protein affects the reaction [Tetrachlorodibenzodioxin results in increased abundance of Eicosanoids] (PMID 22230337)
- AHR protein affects the reaction [Tetrachlorodibenzodioxin results in increased activity of CYP1A1 protein] (PMID 8637871)
- AHR protein affects the reaction [Tetrachlorodibenzodioxin results in increased activity of ENTPD2 protein] (PMID 9624117)
- AHR protein affects the reaction [Tetrachlorodibenzodioxin results in increased expression of AHRR mRNA] (PMID 30790002, 32335222)
- AHR protein affects the reaction [Tetrachlorodibenzodioxin results in increased expression of ALDH1A7 mRNA] (PMID 22496397)
- AHR protein affects the reaction [Tetrachlorodibenzodioxin results in increased expression of ALDH7A1 mRNA] (PMID 22496397)
- AHR protein affects the reaction [Tetrachlorodibenzodioxin results in increased expression of APH1B mRNA] (PMID 16214954)
- AHR protein affects the reaction [Tetrachlorodibenzodioxin results in increased expression of AREG mRNA] (PMID 16929009)
- AHR protein affects the reaction [Tetrachlorodibenzodioxin results in increased expression of ARHGAP31 mRNA] (PMID 16891777)
- AHR protein affects the reaction [Tetrachlorodibenzodioxin results in increased expression of ATF3 mRNA] (PMID 16891777)
- AHR protein affects the reaction [Tetrachlorodibenzodioxin results in increased expression of BHLHA15 mRNA] (PMID 16891777)
- AHR protein affects the reaction [Tetrachlorodibenzodioxin results in increased expression of CCL21A mRNA] (PMID 16214954)
- AHR protein affects the reaction [Tetrachlorodibenzodioxin results in increased expression of CCL2 mRNA] (PMID 30790002)
- AHR protein affects the reaction [Tetrachlorodibenzodioxin results in increased expression of CD86 protein] (PMID 20350561, 21097750)
- AHR protein affects the reaction [Tetrachlorodibenzodioxin results in increased expression of CHST2 mRNA] (PMID 16214954)
- AHR protein affects the reaction [Tetrachlorodibenzodioxin results in increased expression of CSF2RB2 mRNA] (PMID 16891777)
- AHR protein affects the reaction [Tetrachlorodibenzodioxin results in increased expression of CXCL1 mRNA] (PMID 30790002)
- AHR protein affects the reaction [Tetrachlorodibenzodioxin results in increased expression of CYP1A1 mRNA] (PMID 19850099, 30790002, 32335222)
- AHR protein affects the reaction [Tetrachlorodibenzodioxin results in increased expression of CYP1A1 protein] (PMID 23212921)
- AHR protein affects the reaction [Tetrachlorodibenzodioxin results in increased expression of CYP1A2 mRNA] (PMID 16214954, 22496397)
- AHR protein affects the reaction [Tetrachlorodibenzodioxin results in increased expression of CYP1B1 mRNA] (PMID 22262711)
- AHR protein affects the reaction [Tetrachlorodibenzodioxin results in increased expression of CYP1B1 protein] (PMID 9855628)
- AHR protein affects the reaction [Tetrachlorodibenzodioxin results in increased expression of CYP4F16 mRNA] (PMID 16891777)
- AHR protein affects the reaction [Tetrachlorodibenzodioxin results in increased expression of DCLK3 mRNA] (PMID 16214954)
- AHR protein affects the reaction [Tetrachlorodibenzodioxin results in increased expression of DPF3 mRNA] (PMID 16891777)
- AHR protein affects the reaction [Tetrachlorodibenzodioxin results in increased expression of FASL mRNA] (PMID 16940415)
- AHR protein affects the reaction [Tetrachlorodibenzodioxin results in increased expression of FAS mRNA] (PMID 16940415)
- AHR protein affects the reaction [Tetrachlorodibenzodioxin results in increased expression of FLG protein] (PMID 12151643)
- AHR protein affects the reaction [Tetrachlorodibenzodioxin results in increased expression of GAPDH mRNA] (PMID 19850099)
- AHR protein affects the reaction [Tetrachlorodibenzodioxin results in increased expression of GHITM mRNA] (PMID 16214954)
- AHR protein affects the reaction [Tetrachlorodibenzodioxin results in increased expression of GNG4 mRNA] (PMID 16891777)
- AHR protein affects the reaction [Tetrachlorodibenzodioxin results in increased expression of GSTA1 mRNA] (PMID 22496397)
- AHR protein affects the reaction [Tetrachlorodibenzodioxin results in increased expression of GSTA4 mRNA] (PMID 22496397)
- AHR protein affects the reaction [Tetrachlorodibenzodioxin results in increased expression of GSTM1 mRNA] (PMID 22496397)
- AHR protein affects the reaction [Tetrachlorodibenzodioxin results in increased expression of GSTM2 mRNA] (PMID 22496397)
- AHR protein affects the reaction [Tetrachlorodibenzodioxin results in increased expression of GSTM3 mRNA] (PMID 22496397)
- AHR protein affects the reaction [Tetrachlorodibenzodioxin results in increased expression of GSTT2 mRNA] (PMID 22496397)
- AHR protein affects the reaction [Tetrachlorodibenzodioxin results in increased expression of H2AZ1 mRNA] (PMID 19465110)
- AHR protein affects the reaction [Tetrachlorodibenzodioxin results in increased expression of H2-D1 mRNA] (PMID 16891777)
- AHR protein affects the reaction [Tetrachlorodibenzodioxin results in increased expression of HSPA2 mRNA] (PMID 16891777)
- AHR protein affects the reaction [Tetrachlorodibenzodioxin results in increased expression of HUNK mRNA] (PMID 16214954)
- AHR protein affects the reaction [Tetrachlorodibenzodioxin results in increased expression of ICAM1 protein] (PMID 21097750)
- AHR protein affects the reaction [Tetrachlorodibenzodioxin results in increased expression of IFFO2 mRNA] (PMID 16891777)
- AHR protein affects the reaction [Tetrachlorodibenzodioxin results in increased expression of IGFBP1 mRNA] (PMID 18827440)
- AHR protein affects the reaction [Tetrachlorodibenzodioxin results in increased expression of IGFBP1 protein] (PMID 18827440)
- AHR protein affects the reaction [Tetrachlorodibenzodioxin results in increased expression of IL10 mRNA] (PMID 22262711)
- AHR protein affects the reaction [Tetrachlorodibenzodioxin results in increased expression of IL1B mRNA] (PMID 22262711, 30790002)
- AHR protein affects the reaction [Tetrachlorodibenzodioxin results in increased expression of IL22 mRNA] (PMID 35295139)
- AHR protein affects the reaction [Tetrachlorodibenzodioxin results in increased expression of IL2RA protein] (PMID 20350561)
- AHR protein affects the reaction [Tetrachlorodibenzodioxin results in increased expression of KCNQ2 mRNA] (PMID 16891777)
- AHR protein affects the reaction [Tetrachlorodibenzodioxin results in increased expression of KLF2 mRNA] (PMID 17337447)
- AHR protein affects the reaction [Tetrachlorodibenzodioxin results in increased expression of LPL mRNA] (PMID 18827440)
- AHR protein affects the reaction [Tetrachlorodibenzodioxin results in increased expression of MEIG1 mRNA] (PMID 16891777)
- AHR protein affects the reaction [Tetrachlorodibenzodioxin results in increased expression of MRPL47 mRNA] (PMID 16214954)
- AHR protein affects the reaction [Tetrachlorodibenzodioxin results in increased expression of MYC mRNA] (PMID 16891777)
- AHR protein affects the reaction [Tetrachlorodibenzodioxin results in increased expression of NAT8F5 mRNA] (PMID 16214954, 16891777)
- AHR protein affects the reaction [Tetrachlorodibenzodioxin results in increased expression of NFE2L2 mRNA] (PMID 16214954)
- AHR protein affects the reaction [Tetrachlorodibenzodioxin results in increased expression of NGP mRNA] (PMID 16891777)
- AHR protein affects the reaction [Tetrachlorodibenzodioxin results in increased expression of NPTX1 mRNA] (PMID 16214954)
- AHR protein affects the reaction [Tetrachlorodibenzodioxin results in increased expression of NQO1 mRNA] (PMID 22262711, 22496397)
- AHR protein affects the reaction [Tetrachlorodibenzodioxin results in increased expression of NRG4 mRNA] (PMID 16214954)
- AHR protein affects the reaction [Tetrachlorodibenzodioxin results in increased expression of PLA2G4A mRNA] (PMID 30790002)
- AHR protein affects the reaction [Tetrachlorodibenzodioxin results in increased expression of PLCB2 mRNA] (PMID 16891777)
- AHR protein affects the reaction [Tetrachlorodibenzodioxin results in increased expression of POMP mRNA] (PMID 16214954)
- AHR protein affects the reaction [Tetrachlorodibenzodioxin results in increased expression of PTGS2 mRNA] (PMID 22262711, 30790002)
- AHR protein affects the reaction [Tetrachlorodibenzodioxin results in increased expression of S100A8 mRNA] (PMID 16891777)
- AHR protein affects the reaction [Tetrachlorodibenzodioxin results in increased expression of S100A9 mRNA] (PMID 16891777)
- AHR protein affects the reaction [Tetrachlorodibenzodioxin results in increased expression of SAA2 mRNA] (PMID 16891777)
- AHR protein affects the reaction [Tetrachlorodibenzodioxin results in increased expression of SGSH mRNA] (PMID 16891777)
- AHR protein affects the reaction [Tetrachlorodibenzodioxin results in increased expression of SNCAIP protein] (PMID 28621812)
- AHR protein affects the reaction [Tetrachlorodibenzodioxin results in increased expression of SOX11 mRNA] (PMID 19465110)
- AHR protein affects the reaction [Tetrachlorodibenzodioxin results in increased expression of SPAST mRNA] (PMID 19465110)
- AHR protein affects the reaction [Tetrachlorodibenzodioxin results in increased expression of SULT5A1 mRNA] (PMID 22496397)
- AHR protein affects the reaction [Tetrachlorodibenzodioxin results in increased expression of TBL2 mRNA] (PMID 16891777)
- AHR protein affects the reaction [Tetrachlorodibenzodioxin results in increased expression of TNFAIP8L1 mRNA] (PMID 16214954)
- AHR protein affects the reaction [Tetrachlorodibenzodioxin results in increased expression of TNF mRNA] (PMID 30790002)
- AHR protein affects the reaction [Tetrachlorodibenzodioxin results in increased expression of TNF protein] (PMID 20181658)
- AHR protein affects the reaction [Tetrachlorodibenzodioxin results in increased expression of TNFRSF1B mRNA] (PMID 16891777)
- AHR protein affects the reaction [Tetrachlorodibenzodioxin results in increased expression of TUBA3A mRNA] (PMID 16891777)
- AHR protein affects the reaction [Tetrachlorodibenzodioxin results in increased expression of UBE2L3 mRNA] (PMID 28621812)
- AHR protein affects the reaction [Tetrachlorodibenzodioxin results in increased expression of UBE2L3 protein] (PMID 26318284, 28621812)
- AHR protein affects the reaction [Tetrachlorodibenzodioxin results in increased expression of UGT1A1 mRNA] (PMID 22496397)
- AHR protein affects the reaction [Tetrachlorodibenzodioxin results in increased expression of UGT1A6A mRNA] (PMID 22496397)
- AHR protein affects the reaction [Tetrachlorodibenzodioxin results in increased expression of UGT1A9 mRNA] (PMID 22496397)
- AHR protein affects the reaction [Tetrachlorodibenzodioxin results in increased expression of UGT2B34 mRNA] (PMID 22496397)
- AHR protein affects the reaction [Tetrachlorodibenzodioxin results in increased expression of UGT2B35 mRNA] (PMID 22496397)
- AHR protein affects the reaction [Tetrachlorodibenzodioxin results in increased expression of VEGFC mRNA] (PMID 16214954)
- AHR protein affects the reaction [Tetrachlorodibenzodioxin results in increased phosphorylation of PLA2G4A protein] (PMID 30790002)
- AHR protein affects the reaction [Tetrachlorodibenzodioxin results in increased secretion of IL22 protein] (PMID 35295139)
- AHR protein affects the susceptibility to Tetrachlorodibenzodioxin (PMID 10048156, 10398686, 12151645)
- AHR protein affects the susceptibility to [Tetrachlorodibenzodioxin results in increased activity of CYP1A1 protein] (PMID 21908763)
- AHR protein affects the susceptibility to [Tetrachlorodibenzodioxin results in increased expression of CYP1A1 mRNA] (PMID 21908763)
- AHR protein affects the susceptibility to [Tetrachlorodibenzodioxin results in increased expression of MT1 mRNA] (PMID 23994556)
